MNXR129832: carboxylesterase

Reaction: Hexanoyl acetate + H2O = hexan-1-ol + acetate
Not balanced or not checked.
Compounds:
- Hexanoyl acetate (MNXM167904; sabiorkM:25491)
- H2O (WATER; mnx:WATER), H2O, charge 0, SMILES [H]O[H]
- hexan-1-ol (MNXM18358; chebi:87393), C6H14O, charge 0, SMILES CCCCCCO
- acetate (MNXM26; chebi:30089), C2H3O2, charge -1, SMILES CC(=O)[O-]
EC numbers: 3.1.1.1 (carboxylesterase); 3.1.1.2 (arylesterase)

The same reaction in each source database:
- SABIO-RK 10562: H2O + Hexanoyl acetate = Acetate + Hexanol
